Organism: Rattus norvegicus
Source: PhosphoSitePlus regulatory sites

Modified sites with a known effect (2):
- S301 phosphorylation: QSRIRIDsLSAQLSQ | domain Filament | function: protein degradation | process: cell differentiation, induced | note: reduced nuclear size | PMID 26045045
- S404 phosphorylation: RSRGRASsHSSQSQG | function: activity, induced; protein degradation | process: cell differentiation, induced | note: nucleus morphology; reduced nuclear size | PMID 18808171; 26045045

Protein: Lmna (lamin A/C)
Protein type: Cytoskeletal
UniProt: P48679
